# APOD
Organism: Homo sapiens
Protein name: Apolipoprotein D

Receptors in cell-cell communication lists:
- LEPR (Leptin receptor): listed by Baccin 2019 (via LIANA), CellTalkDB, Cellinker (via LIANA), ConnectomeDB2025, EMBRACE (via LIANA), LIANA consensus, LRdb, NicheNet v2, OmniPath ligrecextra, Ramilowski 2015, connectomeDB2020, iTALK; secreted ligand; inferred from the human pair; literature supported; PMID 11344130